Nuclear factor NF-kappa-B p105 subunit (NFKB1, UniProt P19838)

Organism: Homo sapiens

Function
NF-kappa-B is a pleiotropic transcription factor present in almost all cell types and is the endpoint of a series of signal transduction events that are initiated by a vast array of stimuli related to many biological processes such as inflammation, immunity, differentiation, cell growth, tumorigenesis and apoptosis. NF-kappa-B is a homo- or heterodimeric complex formed by the Rel-like domain-containing proteins RELA/p65, RELB, NFKB1/p105, NFKB1/p50, REL and NFKB2/p52 and the heterodimeric p65-p50 complex appears to be most abundant one. The dimers bind at kappa-B sites in the DNA of their target genes and the individual dimers have distinct preferences for different kappa-B sites that they can bind with distinguishable affinity and specificity. Different dimer combinations act as transcriptional activators or repressors, respectively. NF-kappa-B is controlled by various mechanisms of post-translational modification and subcellular compartmentalization as well as by interactions with other cofactors or corepressors. NF-kappa-B complexes are held in the cytoplasm in an inactive state complexed with members of the NF-kappa-B inhibitor (I-kappa-B) family. In a conventional activation pathway, I-kappa-B is phosphorylated by I-kappa-B kinases (IKKs) in response to different activators, subsequently degraded thus liberating the active NF-kappa-B complex which translocates to the nucleus. NF-kappa-B heterodimeric p65-p50 and RelB-p50 complexes are transcriptional activators. The NF-kappa-B p50-p50 homodimer is a transcriptional repressor, but can act as a transcriptional activator when associated with BCL3. NFKB1 appears to have dual functions such as cytoplasmic retention of attached NF-kappa-B proteins by p105 and generation of p50 by a cotranslational processing. The proteasome-mediated process ensures the production of both p50 and p105 and preserves their independent function, although processing of NFKB1/p105 also appears to occur post-translationally. p50 binds to the kappa-B consensus sequence 5'-GGRNNYYCC-3', located in the enhancer region of genes involved in immune response and acute phase reactions. In a complex with MAP3K8, NFKB1/p105 represses MAP3K8-induced MAPK signaling; active MAP3K8 is released by proteasome-dependent degradation of NFKB1/p105.

Reactions it takes part in
NF-kappa-B inhibitor alpha + Nuclear factor NF-kappa-B p105 subunit + Nuclear factor NF-kappa-B p100 subunit => NF-kappa-B inhibitor alpha + Nuclear factor NF-kappa-B p105 subunit + Nuclear factor NF-kappa-B p100 subunit
RELA,NFKB1 Complex => Nuclear factor NF-kappa-B p105 subunit + Transcription factor p65
Nuclear factor NF-kappa-B p105 subunit + Inhibitor of nuclear factor kappa-B kinase subunit beta => Nuclear factor NF-kappa-B p105 subunit; catalysed by Inhibitor of nuclear factor kappa-B kinase

Regulation
protein kinase C beta activates (+) Nuclear factor NF-kappa-B p105 subunit
I-kappa-B kinase (IKK) complex activates (+) Nuclear factor NF-kappa-B p105 subunit
Peroxisome proliferator-activated receptor alpha inhibits (-) Nuclear factor NF-kappa-B p105 subunit
[Dual specificity phosphatase 1:Inhibitor of nuclear factor kappa-B kinase subunit alpha:Elongator complex protein 1:Inhibitor of nuclear factor kappa-B kinase subunit beta:Inhibitor of nuclear factor kappa-B kinase] activates (+) [Nuclear factor NF-kappa-B p105 subunit:NF-kappa-B inhibitor alpha]
[Nuclear factor NF-kappa-B p105 subunit:NF-kappa-B inhibitor alpha] activates (+) Nuclear factor NF-kappa-B p105 subunit
[Nuclear factor NF-kappa-B p105 subunit:NF-kappa-B inhibitor alpha] activates (+) NF-kappa-B inhibitor alpha
Tumor necrosis factor alpha-induced protein 3 inhibits (-) [Nuclear factor NF-kappa-B p105 subunit:NF-kappa-B inhibitor alpha]
NFKB1,NFKBIA,RELA Complex with Phosphate activates (+) Nuclear factor NF-kappa-B p105 subunit